SCP1 (SGD:S000005894)
Organism: Saccharomyces cerevisiae S288C
Type: Gene Ontology causal activity model

Annotated activities:
- SCP1 has actin filament binding [PMID 12857851]
- SCP1 acts in actin filament organization [PMID 12857851]
- SCP1 has protein-macromolecule adaptor activity [PMID 12857851]
Other statements:
- SCP1 (located in actin cortical patch) [PMID 12857851]